# MMP26
Organism: Homo sapiens
Identifier: Q9NRE1
Protein name: Matrix metalloproteinase-26

Regulation collected from pathway and interaction resources:
CTNNB1 (Catenin beta-1) induces transcription of MMP26 [TFactS; PMID 11931652, 15006646]
TCF7L2 (Transcription factor 7-like 2) induces transcription of MMP26 [NTNU.Curated, TFactS, DoRothEA confidence D; PMID 11931652, 15006646]
FOSB+JUN complex induces transcription of MMP26 [ExTRI, TFactS; PMID 15006646]
FOSB+JUNB complex induces transcription of MMP26 [ExTRI, TFactS; PMID 15006646]
FOSB+JUND complex induces transcription of MMP26 [ExTRI, TFactS; PMID 15006646]
FOSL1+JUN complex induces transcription of MMP26 [ExTRI, TFactS; PMID 15006646]
FOSL1+JUNB complex induces transcription of MMP26 [ExTRI, TFactS; PMID 15006646]
FOSL1+JUND complex induces transcription of MMP26 [ExTRI, TFactS; PMID 15006646]
FOSL2+JUN complex induces transcription of MMP26 [ExTRI, TFactS; PMID 15006646]
FOSL2+JUNB complex induces transcription of MMP26 [ExTRI, TFactS; PMID 15006646]
FOSL2+JUND complex induces transcription of MMP26 [ExTRI, TFactS; PMID 15006646]
FOS+JUN complex induces transcription of MMP26 [ExTRI, TFactS; PMID 15006646]
FOS+JUNB complex induces transcription of MMP26 [ExTRI, TFactS; PMID 15006646]
FOS+JUND complex induces transcription of MMP26 [ExTRI, TFactS; PMID 15006646]
JUN complex induces transcription of MMP26 [ExTRI, TFactS; PMID 15006646]
JUNB complex induces transcription of MMP26 [ExTRI, TFactS; PMID 15006646]
JUNB+JUND complex induces transcription of MMP26 [ExTRI, TFactS; PMID 15006646]
JUND complex induces transcription of MMP26 [ExTRI, TFactS; PMID 15006646]
JUN+JUNB complex induces transcription of MMP26 [ExTRI, TFactS; PMID 15006646]
JUN+JUND complex induces transcription of MMP26 [ExTRI, TFactS; PMID 15006646]
hsa-miR-125b targets the mRNA of MMP26 [miRTarBase; PMID 27143441]

Intercellular roles and location: ecm, ecm regulator, extracellular, receptor, secreted, secreted enzyme, secreted peptidase